C1b-C1c:*-O1a:C5a+C8y-C6a+C8y; C5a-C6a:C6a+*-*+O6a:C1b+O5a-C1c+O6a
KEGG reaction class RC01471 (atom-type changes at the reaction centre, the different atoms and the matched atoms)

Substrate-product pairs
- 3-(4-Hydroxyphenyl)pyruvate / (S)-4-Hydroxymandelate
- 3-(4-Hydroxyphenyl)pyruvate / 4-Hydroxymandelate
- 3-Dimethylallyl-4-hydroxyphenylpyruvate / 3-Dimethylallyl-4-hydroxymandelic acid

Reactions
- 3-(4-Hydroxyphenyl)pyruvate + Oxygen <=> 4-Hydroxymandelate + CO2 (R05778)
- 3-(4-Hydroxyphenyl)pyruvate + Oxygen <=> (S)-4-Hydroxymandelate + CO2 (R06632)
- 3-Dimethylallyl-4-hydroxyphenylpyruvate + Oxygen <=> 3-Dimethylallyl-4-hydroxymandelic acid + CO2 (R06758)

Pathways
- Monobactam biosynthesis (rn00261)
- Novobiocin biosynthesis (rn00401)
- Biosynthesis of vancomycin group antibiotics (rn01055)
- Metabolic pathways (rn01100)
- Biosynthesis of secondary metabolites (rn01110)

Orthologs
- 4-hydroxy-3-prenylphenylpyruvate oxygenase / 4-hydroxy-3-prenylbenzoate synthase [EC:1.13.11.83 1.13.12.23] (K12708)
- 4-hydroxymandelate synthase [EC:1.13.11.46] (K16421)
